MNXR133716: reaction in the MetaNetX namespace

Reaction: L-leucine + L-methionine = Leu-Met + H2O
Mass and charge balanced.
EC numbers: 3.4.13

The same reaction in each source database:
- SABIO-RK 8141: H2O + L-Leucyl-L-methionine = L-Leucine + L-Methionine
